MNXR119952: reaction in the MetaNetX namespace

Reaction: formaldehyde + an oxidized flavin + (+)-6a-hydroxymaackiain + H2O = a reduced flavin + O2 + (+)-pisatin
Not balanced or not checked.
Compounds:
- formaldehyde (MNXM1364673; chebi:16842), CH2O, charge 0, SMILES [H]C([H])=O
- an oxidized flavin (MNXM729100; chebi:60531), C12H8N4O2*, charge -1, SMILES [*]N1C2=CC(C)=C(C)C=C2N=C2C(=O)[N-]C(=O)N=C21
- (+)-6a-hydroxymaackiain (MNXM97173; chebi:43129), C16H12O6, charge 0, SMILES OC1=CC2=C(C=C1)[C@H]1OC3=C(C=C4OCOC4=C3)[C@@]1(O)CO2
- H2O (WATER; mnx:WATER), H2O, charge 0, SMILES [H]O[H]
- a reduced flavin (MNXM728238; chebi:62787), C12H11N4O2*, charge 0, SMILES [*]N1C2=CC(C)=C(C)C=C2NC2=C1NC(=O)NC2=O
- O2 (MNXM735438; chebi:15379), O2, charge 0, SMILES O=O
- (+)-pisatin (MNXM741714; chebi:67347), C17H14O6, charge 0, SMILES COC1=CC2=C(C=C1)[C@H]1OC3=C(C=C4OCOC4=C3)[C@@]1(O)CO2
EC numbers: 1.14.14

The same reaction in each source database:
- MetaCyc RXN-16217: (+)-pisatin + a reduced [NADPH-hemoprotein reductase] + dioxygen => (+)-6a-hydroxymaackiain + formaldehyde + an oxidized [NADPH-hemoprotein reductase] + H2O
